# caspase 14
KEGG ortholog K04401
Symbol: CASP14
EC: 3.4.22.-

## Pathways
- Cornified envelope formation (map04382)

## Diseases
- Autosomal recessive congenital ichthyosis (H00734)

## Functional classification
- KEGG Orthology (KO) > Brite Hierarchies > Protein families: metabolism > Peptidases and inhibitors
- Peptidases and inhibitors > Cysteine peptidases > Family C14: caspase family

## Genes in model organisms
- Homo sapiens (human): CASP14
- Mus musculus (house mouse): Casp14
- Rattus norvegicus (rat): Casp14

## References
- Eckhart L et al. Caspase-14: analysis of gene structure and mRNA expression during keratinocyte differentiation. Biochem Biophys Res Commun 277:655-9 (2000) doi:10.1006/bbrc.2000.3698
- Sakamaki K and Satou Y. Caspases: evolutionary aspects of their functions in vertebrates. J Fish Biol 74:727-53 (2009) doi:10.1111/j.1095-8649.2009.02184.x
- Chowdhury I et al. Caspases - an update. Comp Biochem Physiol B Biochem Mol Biol 151:10-27 (2008) doi:10.1016/j.cbpb.2008.05.010
